2,3,4,5,3',4',5'-heptachlorobiphenyl
Rattus norvegicus, Comparative Toxicogenomics Database, MeSH C034559

2,3,4,5,3',4',5'-heptachlorobiphenyl results in increased expression of mRNA:
- Cyp1a1, Cyp1b1 (PMID 25654323)
